Pathway: GMP biosynthesis
Organism: Escherichia coli (strain 55989 / EAEC)

Class: Purine metabolism

Sub-pathway: GMP from XMP (L-Gln route)
Step 1 of 1: GMP synthase [glutamine-hydrolyzing], gene guaA (EC55989_2792), UniProt B7LCP7, EC 6.3.5.2
  XMP + L-glutamine + ATP + H2O = GMP + L-glutamate + AMP + diphosphate + 2 H(+) [RHEA:11680]
  Evidence for the pathway: by sequence model
